EC 1.2.1.63: 6-oxohexanoate dehydrogenase (BRENDA)
Reaction: 6-oxohexanoate + NADP+ + H2O = adipate + NADPH + H+
Class: Oxidoreductases > Acting on the aldehyde or oxo group of donors > With NAD+ or NADP+ as acceptor
Synonyms: 6-oxohexanoate dehydrogenase
BRENDA pathways: cyclohexanol degradation
KEGG pathways: Microbial metabolism in diverse environments
MetaCyc pathways: cyclohexanol degradation; nylon-6 oligomer degradation

Davey, J.F.; Trudgill, P.W. The metabolism of trans-cyclohexan-1,2-diol by an Acinetobacter species (1977), Eur. J. Biochem., 74, 115-127.
Organisms: Acinetobacter sp., Acinetobacter sp. NCIB 9871, Acinetobacter sp. TD63, Nocardia globerula, Nocardia globerula CL1
Natural substrates and products: 6-oxohexanoate + NADP+ + H2O -> adipate + NADPH [Nocardia globerula, Acinetobacter sp., Nocardia globerula CL1]
Cofactors: NADP+ [Acinetobacter sp.]
Specific activity: 7.7 µmol/min/mg [Acinetobacter sp.]
Source tissue: cell culture [Nocardia globerula]; cell culture (strain TD63 only inducible for enzyme synthesis in the presence of trans-cyclohexan-1,2-diol-containing growth media) [Acinetobacter sp.]
Molecular weight: 158000 Da (gel filtration) [Acinetobacter sp.]
Purification: partial [Acinetobacter sp.]

Donoghue, N.A.; Trudgill, P.W. The metabolism of cyclohexanol by Acinetobacter NCIB 9871 (1975), Eur. J. Biochem., 60, 1-7.
Organisms: Acinetobacter sp., Acinetobacter sp. NCIB 9871, Nocardia globerula, Nocardia globerula CL1
Natural substrates and products: 6-oxohexanoate + NADP+ + H2O -> adipate + NADPH [Nocardia globerula, Acinetobacter sp., Acinetobacter sp. NCIB 9871, Nocardia globerula CL1]
Cofactors: NADP+ (can not replaced by NAD+) [Acinetobacter sp.]
Source tissue: cell culture (inducible enzyme synthesis by growth in cyclohexanol) [Nocardia globerula, Acinetobacter sp.]

Iwaki, H.; Hasegawa, Y.; Teraoka, M.; Tokuyama, T.; Bergeron, H.; Lau, P.C.K. Identification of a transcriptional activator (ChnR) and a 6-oxohexanoate dehydrogenase (ChnE) in the cyclohexanol catabolic pathway in Acinetobacter sp. strain NCIMB 9871 and localization of the genes that encode them (1999), Appl. Environ. Microbiol., 65, 5158-5162.
Organisms: Acinetobacter sp., Acinetobacter sp. NCIB 9871
Natural substrates and products: 6-oxohexanoate + NADP+ + H2O -> adipate + NADPH [Acinetobacter sp., Acinetobacter sp. NCIB 9871]
Cofactors: NADP+ [Acinetobacter sp.]
Source tissue: cell culture [Acinetobacter sp.]

Esikova, T.; Ponamoreva, O.; Baskunov, B.; Taran, S.; Boronin, A. Transformation of low-molecular linear caprolactam oligomers by caprolactam-degrading bacteria (2012), J. Chem. Technol. Biotechnol., 87, 1284-1290.
Organisms: Pseudomonas putida, Pseudomonas putida BS394(pBS268)
Protein: plasmid-bearing strain with CAP biodegradation plasmid [Pseudomonas putida, Pseudomonas putida BS394(pBS268)]
Substrates and products: together with 2-oxoglutarate-6-aminohexanoate transaminase, 6-oxohexanoate dehydrogenase degrades caprolactam to adipate [Pseudomonas putida, Pseudomonas putida BS394(pBS268)]
Function: metabolism (enzyme is involved in aerobic degradation of linear caprolactam oligomers) [Pseudomonas putida]
Application: diagnostics (development of a biosensor for detection of caprolactam oligomers in aqueous media) [Pseudomonas putida]
Names used: 6-oxohexanoate dehydrogenase [Pseudomonas putida]